Organism: Trichlorobacter lovleyi (strain ATCC BAA-1151 / DSM 17278 / SZ) (Geobacter lovleyi)

Sub-pathway: D-glyceraldehyde 3-phosphate and beta-D-fructose 6-phosphate from D-ribose 5-phosphate and D-xylulose 5-phosphate (non-oxidative stage)
Step 2 of 3: Transaldolase, gene tal (Glov_0373), UniProt B3E1K9, EC 2.2.1.2
  D-sedoheptulose 7-phosphate + D-glyceraldehyde 3-phosphate = D-erythrose 4-phosphate + beta-D-fructose 6-phosphate [RHEA:17053]
  Location: Cytoplasm
  Evidence for the pathway: by sequence model

Pathway: pentose phosphate pathway (carbohydrate degradation) in Trichlorobacter lovleyi (strain ATCC BAA-1151 / DSM 17278 / SZ) (Geobacter lovleyi).
